diethylphosphate degradation

Organisms with evidence: Delftia acidovorans
Source: MetaCyc
The source copy stores no step order; order and directions below are inferred from shared metabolites.

Identifier: PWY-5491
Pathway class: Phosphorus Compound Metabolism
Expected taxonomic range: Bacteria
Key reactions: diethylphosphate phosphodiesterase

Reaction steps:
1. diethylphosphate + H2O => H+ + ethylphosphate + ethanol (EC 3.1.3.-; RXN-8747)
   enzyme: diethylphosphate phosphodiesterase [Delftia acidovorans], encoded by pdeA (Q8GMW5); activated by Mg2+ (allosteric)
2. ethylphosphate + H2O => phosphate + ethanol (EC 3.1.3.1; RXN-8748)
   no enzyme is linked to this step in the database

Genes (1): pdeA
